A lipid-related gene of Mus musculus (LIPID MAPS Proteome Database).

EC Number: 2.4.99.8
Catalytic Activity: CMP-N-acetylneuraminate + alpha-N- acetylneuraminyl-(2->3)-beta-D-galactosyl-R = CMP + alpha-N- acetylneuraminyl-(2->8)-alpha-N-acetylneuraminyl-(2->3)-beta-D- galactosyl-R. {ECO:0000269 PubMed:8910600}.
Function: Involved in the production of gangliosides GD3 and GT3 from GM3; gangliosides are a subfamily of complex glycosphinglolipds that contain one or more residues of sialic acid. {ECO:0000269 PubMed:8910600}.
Pathway: Lipid metabolism; sphingolipid metabolism.
Pathway: Protein modification; protein glycosylation.
Similarity: Belongs to the glycosyltransferase 29 family. {ECO:0000305}.
Subcellular Location: Golgi apparatus membrane {ECO:0000305}; Single-pass type II membrane protein {ECO:0000305}.
KEGG pathways: Glycosphingolipid biosynthesis - globo series; Metabolic pathways
Reactome pathways: Sialic acid metabolism
GO function: alpha-N-acetylneuraminate alpha-2,8-sialyltransferase activity (IEA)
GO process: cellular response to heat (IDA); positive regulation of cell proliferation (IDA); protein glycosylation (IEA); sphingolipid metabolic process (IEA)
GO component: integral component of Golgi membrane (IEA)
Domains: Glycosyl transferase, family 29; Sialyltransferase

The entry described above is St8sia1, ST8 alpha-N-acetyl-neuraminide alpha-2,8-sialyltransferase 1 (Mus musculus).